Drug: Progerinin (USAN)
KEGG drug D12872

Properties
  Formula: C23H22O4
  Exact mass: 362.1518
  Mol weight: 362.42

Efficacy
  Progerin-lamin A binding inhibitor

Comment
  Treatment of Hutchinson-Gilford progeria syndrome and Werner syndrome

Cross-references
  CAS: 2249696-72-6
  PubChem: 497621285
